Metabolic pathway of myo-inositol
CD, MCD and VTVH MCD Studies of Biferrous and Mixed-Valent myo-Inositol Oxygenase: Insights into Substrate Activation of O2 Reactivity. Rae Ana Snyder, et al. J Am Chem Soc. ;135(42):10.1021/ja406635k. PMC3882275, Figure 1

Metabolic pathway of myo-inositol. - The oxygenation of myo-inositol to D-glucuronate, catalyzed by MIOX, is highlighted. Abbreviations: hexokinase (HK), myo-inositol-1-phosphate synthase (MIPS), inositol monophosphate phosphatase (IMP), phosphatidylinositol synthase (PIS), cytidine diphosphate diacylglycerol (CDP-DAG), cytidine monophosphate (CMP).
